Enzyme: ribosylnicotinamide kinase
EC 2.7.1.22
Class: Transferases > Transferring phosphorus-containing groups > Phosphotransferases with an alcohol group as acceptor
Systematic name: ATP:1-(beta-D-ribofuranosyl)-nicotinamide 5'-phosphotransferase
Also called: ribosylnicotinamide kinase (phosphorylating); ATP:N-ribosylnicotinamide 5'-phosphotransferase

Reaction
ATP + 1-(beta-D-ribofuranosyl)-nicotinamide = ADP + beta-nicotinamide D-ribonucleotide

Reactions in KEGG
ATP + Nicotinamide-beta-riboside <=> ADP + Nicotinamide D-ribonucleotide (R02324)

Substrates
ATP; 1-(beta-D-ribofuranosyl)-nicotinamide

Products
ADP; beta-nicotinamide D-ribonucleotide

Pathways
Nicotinate and nicotinamide metabolism (map00760)
Metabolic pathways (map01100)

Orthologs
nicotinamide/nicotinate riboside kinase (NRK1_2, K10524): human NMRK2, NMRK1; budding yeast NRK1
HTH-type transcriptional regulator, transcriptional repressor of NAD biosynthesis genes (nadR, K06211): E. coli nadR

History
EC 2.7.1.22 created 1961

References
ROWEN JW and KORNBERG A. The phosphorolysis of nicotinamide riboside. J Biol Chem 193:497-507 (1951) PMID:14907738
